Helt (MGI:MGI:3040955)
GO-CAM causal activity model. Organism: Mus musculus.

Annotated activities:
- Helt has DNA binding [direct assay: PMID 14764602]
- Helt has DNA-binding transcription factor activity [direct assay: PMID 14764602]
- Helt has identical protein binding; input Helt [physical interaction: PMID 14764602]
- Helt acts causally upstream of or within multicellular organism growth [mutant phenotype: PMID 16968817]
- Helt acts causally upstream of or within post-embryonic development [mutant phenotype: PMID 16968817]
- Helt acts causally upstream of or within positive regulation of transcription by RNA polymerase II [mutant phenotype: PMID 22920256]
- Helt acts causally upstream of or within central nervous system development (results in development of brain) [mutant phenotype: PMID 16968817]
- Helt acts causally upstream of or within GABAergic neuron differentiation in basal ganglia (occurs in midbrain) [mutant phenotype: PMID 16968817]
- Helt acts causally upstream of or within suckling behavior [mutant phenotype: PMID 16968817]
- Helt acts causally upstream of or within neuron differentiation (results in acquisition of features of GABAergic neuron) [genetic interaction: PMID 15071116]
- Helt acts causally upstream of or within gene expression (occurs in midbrain) [mutant phenotype: PMID 16968817]
- Helt acts causally upstream of or within negative regulation of transcription by RNA polymerase II [direct assay: PMID 14764602]
- Helt has protein binding; input Hey2 [physical interaction: PMID 14764602]
Other statements:
- Helt (located in nucleus) [direct assay: PMID 16644143]
- Helt (part of transcription regulator complex) [direct assay: PMID 14764602]